Ssna1 (MGI:MGI:1915725)
GO-CAM causal activity model. Organism: Mus musculus.

Annotated activities:
- Ssna1 has identical protein binding; input Ssna1 [PMID 11591653]
- Ssna1 acts causally upstream of or within intraciliary transport [PMID 21289087]
- Ssna1 acts causally upstream of or within receptor clustering (part of smoothened signaling pathway; occurs in cilium) [PMID 21289087]
Other statements:
- Ssna1 (located in centrosome) [PMID 21289087]
- Ssna1 (located in ciliary basal body) [PMID 21289087]